A biochemical reaction

## Equation
Stemmadenine + NADP+ <=> 17-Dehydrostemmadenine + NADPH + H+

## Compounds
- NADPH (C00005, C21H30N7O17P3)
- NADP+ (C00006, C21H29N7O17P3)
- H+ (C00080, H)
- Stemmadenine (C11691, C21H26N2O3)
- 17-Dehydrostemmadenine (C22937)

## Substrate-product pairs
- Stemmadenine / 17-Dehydrostemmadenine (RC00893)

## Pathways
- Indole alkaloid biosynthesis (map00901)
- Metabolic pathways (map01100)
- Biosynthesis of secondary metabolites (map01110)

## Modules
- Vinblastine biosynthesis, geissoschizine => vinblastine (M00965)

Name of this reaction: stemmadenine:NADP+ 17-oxidoreductase
KEGG reaction R13349

## Enzymes
- 17-dehydrostemmadenine reductase (EC 1.1.1.439)

## Orthologs
- 17-dehydrostemmadenine reductase (REDOX2, K27790)

## References
- Qu Y et al. Solution of the multistep pathway for assembly of corynanthean, strychnos, iboga, and aspidosperma monoterpenoid indole alkaloids from 19E-geissoschizine. Proc Natl Acad Sci U S A 115:3180-3185 (2018) PMID:29511102
